EC 4.1.1.78: acetylenedicarboxylate decarboxylase

Reaction catalysed:
- acetylenedicarboxylate + H2O + H(+) = pyruvate + CO2
Other names: acetylenedicarboxylate carboxy-lyase; acetylenedicarboxylate hydratase
Comments:
- The mechanism appears to involve hydration of the acetylene and decarboxylation of the oxaloacetic acid formed, although free oxaloacetate is not an intermediate.
- It is thus analogous to EC 4.2.1.71 in its mechanism.
- Formerly EC 4.2.1.72.
Class: Lyases (EC 4.-.-.-) > Carbon-carbon lyases (EC 4.1.-.-) > Carboxy-lyases (EC 4.1.1.-)
Rhea reactions: acetylenedicarboxylate + H2O + H(+) = pyruvate + CO2 (RHEA:17733)
